Selenocysteinyl-tRNA(Sec) biosynthesis in Caulobacter vibrioides (strain ATCC 19089 / CIP 103742 / CB 15) (Caulobacter crescentus)

Class: Aminoacyl-tRNA biosynthesis

Sub-pathway: L-seryl-tRNA(Sec) from L-serine and tRNA(Sec)
Step 1 of 1: Serine--tRNA ligase, gene serS (CC_1999), UniProt Q9A6T4, EC 6.1.1.11
  tRNA(Ser) + L-serine + ATP = L-seryl-tRNA(Ser) + AMP + diphosphate + H(+) [RHEA:12292]
  tRNA(Sec) + L-serine + ATP = L-seryl-tRNA(Sec) + AMP + diphosphate + H(+) [RHEA:42580]
  Location: Cytoplasm
  Function: Catalyzes the attachment of serine to tRNA(Ser). Is also able to aminoacylate tRNA(Sec) with serine, to form the misacylated tRNA L-seryl-tRNA(Sec), which will be further converted into selenocysteinyl-tRNA(Sec).
  Evidence for the pathway: by sequence model
